2,4',6,6'-Tetranitro-2',4-azoxytoluene (cpd15118) in ModelSEED biochemistry

formula C14H10N6O9, charge 0, mass 406.0; SMILES Cc1c(/N=[N+](\[O-])c2cc([N+](=O)[O-])c(C)c([N+](=O)[O-])c2)cc([N+](=O)[O-])cc1[N+](=O)[O-]; InChIKey XDCFBFUDTDVION-NXVVXOECSA-N

KEGG C16412

Formed in:
- 2-Hydroxylamino-4,6-dinitrotoluene <=> 2,4',6,6'-Tetranitro-2',4-azoxytoluene (rxn07827)
- 4-Hydroxylamino-2,6-dinitrotoluene <=> 2,4',6,6'-Tetranitro-2',4-azoxytoluene (rxn07829)
- O2 + 2 4-Hydroxylamino-2,6-dinitrotoluene + 2 2-Hydroxylamino-4,6-dinitrotoluene => 4 H2O + 2 2,4',6,6'-Tetranitro-2',4-azoxytoluene (rxn11691)